Ligand: fadeucravacitinib
Type: synthetic organic

Targets:
- Janus kinase 2 [JAK2] (inhibitor, inhibition; pIC50 5.5; human)
- tyrosine kinase 2 [TYK2] (allosteric modulator, inhibition; pIC50 8.2; human)